Caption: Raf kinase inhibitor protein (RKIP) as a modulator of signalling pathways involved in the regulation of inflammatory processes during different human pathologies. In rheumatoid arthritis, RKIP is constitutively expressed in fibroblast-like synoviocytes, being capable of decreasing the production of inflammatory cytokines and MMP’s through inhibition of ERK and NF-κB signalling. In diabetic nephropathy, Rituximab is able to upregulate RKIP, which in turn inhibits NF-κB pathway, leading to a drug sensitization. Likewise, in primary Sjögren’s syndrome (pSS), RKIP overexpression decreases NF-κB activity and subsequently contributes to the downregulation of inflammatory cytokines and chemokines, while RKIP silencing activates NF-κB signalling and increases the production of pro-inflammatory mediators. Didymin ameliorates liver injury through reduction of the levels of pro-inflammatory cytokines, and also by enhancing RKIP expression, thereby inhibiting MAPK and NF-κB signalling pathways. RKIP also plays a main role in Th17-mediated immune responses by positively regulating IL-17-induced pro-inflammatory cytokine and chemokine expression in experimental autoimmune encephalomyelitis (EAE). Specifically, RKIP promotes the formation of an IL-17R-Act1 complex, resulting in enhanced MAPK- and P65-mediated NF-κB activation and consequently triggering the production of pro-inflammatory cytokines and chemokines. This will ultimately promote disseminated CNS (central nervous system) inflammation, neuronal demyelination, and the development of EAE symptoms. In Parkinson’s disease, RKIP suppresses apoptosis and inflammation in MPP+-treated microglial cells through the inactivation of NF-κB and MEK/ERK signalling pathways.
Paper: RKIP as an Inflammatory and Immune System Modulator: Implications in Cancer. Maria Gabriela-Freitas, et al. Biomolecules. 2019 Dec;9(12):769. PMC6995551, F1
Pathway figure: Raf kinase inhibitor protein (RKIP) as a modulator of signalling pathways involved in the regulation of inflammatory processes during different human pathologies
